Schematic for ERCC6‐mediated DSB repair pathway choice
Insights Into Cockayne Syndrome Type B: What Underlies Its Pathogenesis?. Ricardo Afonso‐Reis, et al. Aging Cell. 2025 Jul;24(7). PMC12266758, F4

Schematic for ERCC6‐mediated DSB repair pathway choice. (A) Following ionizing radiation (IR)‐induced damage, ERCC6 is phosphorylated by ataxia telangiectasia mutated (ATM) and cyclin‐dependent kinase 2 (CDK2), facilitating chromatin remodeling at double‐strand break (DSB) sites. This process leads to the repression of regulatory factor 1 (RIF1) and P53 Binding Protein 1 (53BP1) while promoting breast cancer 1 (BRCA1)‐mediated Homology Recombination (HR), during the S/G2 cell cycle phase. (B) Reactive oxygen species (ROS) induce the formation of DSBs at transcribed regions, leading to R‐loop formation. ERCC6 detects/binds to the R‐Loop and interacts with RAD52, facilitating its recruitment. ERCC6‐RAD52 promotes RAD51 loading at R‐loops enabling transcription‐coupled homologous recombination (TC‐HR), during the G0/G1 cell cycle phase. Created with BioRender.com

Text mining of the figure suggests these Homo sapiens genes: RIF1, ATM, CDK2, RAD51, RAD52, BRCA1
